MNXR165181: reaction in the MetaNetX namespace

Reaction: digitoxin (MNXM1105847) + a reduced flavin (MNXM728238) + O2 (MNXM735438) = gitoxin (MNXM54997) + an oxidized flavin (MNXM729100) + H2O (WATER)
Not balanced or not checked.
Compounds:
- digitoxin (MNXM1105847; chebi:28544), C41H64O13, charge 0, SMILES C[C@H]1O[C@@H](O[C@H]2[C@@H](O)C[C@H](O[C@H]3[C@@H](O)C[C@H](O[C@H]4CC[C@@]5(C)[C@H](CC[C@@H]6[C@@H]5CC[C@]5(C)[C@@H](C7=CC(=O)OC7)CC[C@]65O)C4)O[C@@H]3C)O[C@@H]2C)C[C@H](O)[C@@H]1O
- a reduced flavin (MNXM728238; chebi:62787), C12H11N4O2*, charge 0, SMILES [*]N1C2=CC(C)=C(C)C=C2NC2=C1NC(=O)NC2=O
- O2 (MNXM735438; chebi:15379), O2, charge 0, SMILES O=O
- gitoxin (MNXM54997; chebi:28503), C41H64O14, charge 0, SMILES C[C@H]1O[C@@H](O[C@H]2[C@@H](O)C[C@H](O[C@H]3[C@@H](O)C[C@H](O[C@H]4CC[C@@]5(C)[C@H](CC[C@@H]6[C@@H]5CC[C@]5(C)[C@@H](C7=CC(=O)OC7)[C@@H](O)C[C@]65O)C4)O[C@@H]3C)O[C@@H]2C)C[C@H](O)[C@@H]1O
- an oxidized flavin (MNXM729100; chebi:60531), C12H8N4O2*, charge -1, SMILES [*]N1C2=CC(C)=C(C)C=C2N=C2C(=O)[N-]C(=O)N=C21
- H2O (WATER; mnx:WATER), H2O, charge 0, SMILES [H]O[H]
EC numbers: 1.14.14.M46

The same reaction in each source database:
- MetaCyc RXN-20973: digitoxin + a reduced [NADPH-hemoprotein reductase] + dioxygen => gitoxin + an oxidized [NADPH-hemoprotein reductase] + H2O
